# HrcA regulon

Organism: Lactobacillus sakei subsp. sakei 23K
Source: RegPrecise 3
Regulator type: Transcription factor
Regulation mode: repressor
Size: 8 genes in 4 operons
Method: comparative genomics reconstruction; positions are relative to the first gene's start codon

Regulated operons:
Operon hsp
  Site: TTAGCACTCGTGATAAAAGAGTGCTAA at -96 (score 7.7)
  hsp (LSA0050): Small heat shock protein
Operon clpC
  Site: GTGGCACTTTTCTTGCTAGAGTGCTAA at -121 (score 5.9)
  clpC (LSA0207): ATP-dependent Clp protease ATP-binding subunit ClpA
Operon hrcA-grpE-dnaK-dnaJ
  Site: TTAGCACTCGTAATAATCAAGTGCTAA at -41 (score 7)
  hrcA (LSA1238): Heat shock response transcriptional regulator HrcA, HrcA family
  grpE (LSA1237): Heat shock protein GrpE
  dnaK (LSA1236): Chaperone protein DnaK
  dnaJ (LSA1235): Chaperone protein DnaJ
Operon groS-groL
  Site: TTAGCACTTGAGTGTTTAGAGTGCTAA at -55 (score 6.8)
  groS (LSA0358): Heat shock protein 60 family co-chaperone GroES
  groL (LSA0359): Heat shock protein 60 family chaperone GroEL

Biological process: Heat shock response
Effector: Heat shock
Regulator family: HrcA
Regulator locus tag: LSA1238
Regulog: HrcA - Lactobacillaceae
